MNXR202739: fructosyl amine oxidase (glucosone-forming)

Reaction: 2-Dehydro-D-glucose (MNXM1104378) + an aliphatic amine (MNXM1363608) + H2O2 (MNXM732620) = an N-(1-deoxy-beta-D-fructopyranos-1-yl)amine (MNXM1561301) + O2 (MNXM735438) + H2O (WATER)
Not balanced or not checked.
Compounds:
- 2-Dehydro-D-glucose (MNXM1104378; keggC:C02779), C6H10O6, charge 0, SMILES O=C1[C@H](O)O[C@H](CO)[C@@H](O)[C@@H]1O
- an aliphatic amine (MNXM1363608; chebi:58001), CH5N*, charge 1, SMILES [*]C[NH3+]
- H2O2 (MNXM732620; chebi:16240), H2O2, charge 0, SMILES [H]OO[H]
- an N-(1-deoxy-beta-D-fructopyranos-1-yl)amine (MNXM1561301; chebi:228143), C7H15NO5*, charge 1, SMILES [*]C[NH2+]C[C@@]1(O)OC[C@@H](O)[C@@H](O)[C@@H]1O
- O2 (MNXM735438; chebi:15379), O2, charge 0, SMILES O=O
- H2O (WATER; mnx:WATER), H2O, charge 0, SMILES [H]O[H]
EC numbers: 1.5.3.25 (fructosyl amine oxidase (glucosone-forming))

The same reaction in each source database:
- Rhea 77787: an N-(1-deoxy-beta-D-fructopyranos-1-yl)amine + O2 + H2O = an aliphatic amine + 2-dehydro-D-glucose + H2O2
